Reaction: ATP + CDP-methyl phosphate <-> ADP + 3'-Phospho-CDP-methyl phosphate (SABIO-RK)

Campylobacter jejuni: cytidine diphosphoramidate kinase (EC 2.7.1.224), Cj1415c (Q0P8J9). Source: Cytidine Diphosphoramidate Kinase: An Enzyme Required for the Biosynthesis of the O-Methyl Phosphoramidate Modification in the Capsular Polysaccharides of Campylobacter jejuni (PMID 29578334).
  CDP-methyl phosphate + ATP => ADP + 3'-Phospho-CDP-methyl phosphate